Organism: Clostridium difficile 630
Source: RegPrecise 3
Regulator type: RNA regulatory element
Size: 5 genes in 4 operons
Method: comparative genomics reconstruction; positions are relative to the first gene's start codon

Regulated operons:
- pbuO. Element: ACATATAATTTTGAC... at -175 (score 66.6). Genes: pbuO (CD2107): xanthine/uracil permease family protein.
- pbuO-guaD. Element: AAAAACAAATAGAAA... at -173 (score 69.5). Genes: pbuO (CD2704): Xanthine permease; guaD (CD2705): Pyrimidine deaminase archaeal predicted (EC 3.5.4.26) type 2.
- xpt. Element: GGAATAAATTAATAT... at -285 (score 69.9). Genes: xpt (CD2330): Xanthine phosphoribosyltransferase (EC 2.4.2.22).
- guaA. Element: ATATAAAATATAAAC... at -321 (score 91.2). Genes: guaA (CD0198): GMP synthase [glutamine-hydrolyzing] (EC 6.3.5.2).

Regulon: Purine regulon
Biological process: Purine metabolism
Effector: Adenine; Guanine
Regulator family: RF00167
Regulog: Purine - Clostridiaceae
